tRNA-dihydrouridine20a/20b synthase [NAD(P)+]
EC 1.3.1.90
Class: Oxidoreductases > Acting on the CH-CH group of donors > With NAD+ or NADP+ as acceptor
Systematic name: tRNA-5,6-dihydrouracil20a/20b:NAD(P)+ oxidoreductase
Also called: Dus4p

Reaction
(1) 5,6-dihydrouracil20a in tRNA + NAD(P)+ = uracil20a in tRNA + NAD(P)H + H+
(2) 5,6-dihydrouracil20b in tRNA + NAD(P)+ = uracil20b in tRNA + NAD(P)H + H+

Substrates
5,6-dihydrouracil20a in tRNA; NAD+; NADP+; 5,6-dihydrouracil20b in tRNA

Products
uracil20a in tRNA; NADH; NADPH; H+; uracil20b in tRNA

Comment
A flavoenzyme. The enzyme specifically modifies uracil20a and uracil20b in tRNA.

Orthologs
tRNA-dihydrouridine synthase 4 (DUS4, K05545): human DUS4L, DUS4L-BCAP29; budding yeast DUS4

History
EC 1.3.1.90 created 2011

References
Xing F et al. The specificities of four yeast dihydrouridine synthases for cytoplasmic tRNAs. J Biol Chem 279:17850-60 (2004) PMID:14970222
